Data on one enzyme class from the literature (BRENDA) (part 6 of 7)
Reaction: ATP + L-tyrosine + tRNATyr = AMP + diphosphate + L-tyrosyl-tRNATyr
Substrates and products in Aspergillus nidulans: ATP + L-tyrosine + tRNATyr -> AMP + diphosphate + L-tyrosyl-tRNATyr [Paukstelis 2008b]
Metals and ions in Aspergillus nidulans: Mg2+ [Paukstelis 2008b]
Specific activity in Aspergillus nidulans: enzymatic activity is shown [Paukstelis 2008b]
Function in Aspergillus nidulans: physiological function (tyrosyl-tRNA synthetase functions in group I intron splicing) [Paukstelis 2011]
Localisation in Aspergillus nidulans: mitochondrion [Paukstelis 2008b, Paukstelis 2011]
Variants in Aspergillus nidulans: interaction analysis of deletion and truncation mutants, overview [Paukstelis 2011]
Subunits in Aspergillus nidulans: dimer (three-dimensional structures of subunits A and B, modelling, overview) [Paukstelis 2011]; NMR structure of the C-terminal domain of a tyrosyl-tRNA synthetase, modeling of the C-terminal domain/group I intron interactions, overview [Paukstelis 2011]
pH optimum in Aspergillus nidulans: 7.5 (assay at) [Paukstelis 2008b]
Temperature optimum in Aspergillus nidulans: 30 °C (assay at) [Paukstelis 2008b]
Cloning in Aspergillus nidulans: expressed in Escherichia coli as a His-tagged fusion protein [Paukstelis 2008b]; expression of C-terminal domain of TyrRS in Escherichia coli strain BL21(DE3) [Paukstelis 2011]
Purification in Aspergillus nidulans: using Ni-NTA chromatography [Paukstelis 2008b]; recombinant C-terminal domain from Escherichia coli strain BL21(DE3) by cation exchange chromatography and gel filtration [Paukstelis 2011]
Natural substrates and products in Acanthamoeba polyphaga Mimivirus: ATP + L-tyrosine + tRNATyr -> AMP + diphosphate + L-tyrosyl-tRNATyr (the TyrRS specificity for tyrosine and conformity with the identity rules for tRNATyr for archea/eukarya, anticodon binding site, overview) [Abergel 2007]; mimivirus aminoacyl-tRNA synthetases function as regular translation enzymes in infected amoebas [Abergel 2007]; ATP + L-tyrosine + tRNATyr -> AMP + diphosphate + L-tyrosyl-tRNATyr [Choudhury 2013]
Substrates and products in Acanthamoeba polyphaga Mimivirus: ATP + L-tyrosine + tRNATyr -> AMP + diphosphate + L-tyrosyl-tRNATyr (functional idiosyncrasies of the viral TyrRS, activity with Escherichia coli tRNATyr, Plasmodium falciparum tRNATyr, and diverse wild-type and mutant Saccharomyces cerevisiae tRNATyrs, overview, the TyrRS specificity for tyrosine and recognition of the tRNATyr acceptor stem show conformity with the identity rules for tRNATyr for archea/eukarya, anticodon binding site, overview) [Abergel 2007]
Cofactors in Acanthamoeba polyphaga Mimivirus: ATP [Abergel 2007, Choudhury 2013]
Metals and ions in Acanthamoeba polyphaga Mimivirus: Mg2+ [Abergel 2007]
KM in Acanthamoeba polyphaga Mimivirus: kinetics with Escherichia coli tRNATyr, Plasmodium falciparum tRNATyr, and diverse wild-type and mutant Saccharomyces cerevisiae tRNATyrs, overview [Abergel 2007]
Specific activity in Acanthamoeba polyphaga Mimivirus: activity with Escherichia coli tRNATyr, Plasmodium falciparum tRNATyr, and diverse wild-type and mutant Saccharomyces cerevisiae tRNATyrs, overview [Abergel 2007]
Subunits in Acanthamoeba polyphaga Mimivirus: dimer (dimer interface structure from crystal structure analysis, modeling, overview) [Abergel 2007]; dimer (2 * 84134, calculated from amino acid sequence) [Choudhury 2013]
Molecular weight in Acanthamoeba polyphaga Mimivirus: 84134 Da (2 * 84134, calculated from amino acid sequence) [Choudhury 2013]
pH optimum in Acanthamoeba polyphaga Mimivirus: 7.5 (assay at) [Abergel 2007]
Temperature optimum in Acanthamoeba polyphaga Mimivirus: 30 °C (assay at) [Abergel 2007]
Crystal structure in Acanthamoeba polyphaga Mimivirus: purified selenomethionyl-TyrRSapm in complex with tyrosinol, crystallization is improved by introducing anion-exchange chromatography, vapour diffusion method, 0.002 ml of 14 mg/ml protein in 20 mM Tris-HCl, pH 7.4, 25°C, is mixed with 500 nl reservoir solution containing 0.1 M sodium citrate, pH 5.5, and 6-9% PEG 4000 w/v, 15% 2-methyl-2,4-pentane-d12-diol, 0.1 M KCl, 1 mM MgCl2, X-ray diffraction structure determination and analysis at 2.2 A resolution, molecular replacement [Abergel 2007]
Cloning in Acanthamoeba polyphaga Mimivirus: TyrRS, phylogenetic analysis, the viral aminoacyl tRNA synthetases have not been acquired recently by horizontal gene transfer from a cellular host but rather militate in favor of an intricate evolutionary relationship between large DNA viruses and ancestral eukaryotes [Abergel 2007]
Natural substrates and products in Neurospora crassa: CYT-18 protein is a tyrosyl-tRNA synthetase adapted to function in group I intron splicing by acquiring a new RNA binding surface [Paukstelis 2005]; ATP + L-tyrosine + tRNATyr -> AMP + diphosphate + L-tyrosyl-tRNATyr [Chadee 2010]
Cofactors in Neurospora crassa: ATP [Chadee 2010]
Function in Neurospora crassa: physiological function (CYT-18 also promotes self-splicing of group I intron RNAs by stabilizing the functional structure in the conserved core) [Chadee 2010]
Localisation in Neurospora crassa: mitochondrion [Paukstelis 2005, Chadee 2010]
Crystal structure in Neurospora crassa: 1.95 A crystal structure of mutant DELTA424-669 of CYT-18 protein. DELTA424-669 crystals are grown by sitting-drop vapor diffusion. The crystals are in space group C2 with unit cell dimensions: a = 104.88 A, b = 73.21 A, c = 56.79 A, beta = 111.35° [Paukstelis 2005]; a 4.5 A co-crystal structure of the Twort orf 142-I2 group I intron ribozyme bound to splicing-active, carboxy-terminally truncated CYT-18. Structure shows that the group I intron binds across the two subunits of the homodimeric protein with a newly evolved RNA-binding surface distinct from that which binds tRNATyr. This RNA binding surface provides an extended scaffold for the phosphodiester backbone of the conserved catalytic core of the intron RNA, allowing the protein to promote the splicing of a wide variety of group I introns. The group I intron-binding surface includes three small insertions and additional structural adaptations relative to non-splicing bacterial TyrRSs, indicating a multistep adaptation for splicing function [Paukstelis 2008a]
Cloning in Neurospora crassa: CYT-18 is expressed from the plasmid pEX560 in the Escherichia coli strain HMS174DE3 [Chadee 2010]
Purification in Neurospora crassa: mutant DELTA424-669 [Paukstelis 2005]; by ammonium sulfate precipitation and on a heparin-Sepharose column [Chadee 2010]
Natural substrates and products in Triticum aestivum: ATP + tyrosine + tRNATyr -> ? [Quivy 1988]
Substrates and products in Triticum aestivum: ATP + L-tyrosine + tRNATyr -> AMP + diphosphate + L-tyrosyl-tRNATyr [Quivy 1988]
Metals and ions in Triticum aestivum: K+ (activation up to a concentration of 200 mM, sharp decrease above) [Quivy 1988]; Mg2+ (optimum at 6 mM) [Quivy 1988]
KM in Triticum aestivum: 0.0015 mM for tRNATyr [Quivy 1988]; 0.0033 mM for tyrosine [Quivy 1988]; 0.04 mM for ATP [Quivy 1988]
Source tissue in Triticum aestivum: germ [Quivy 1988]
Subunits in Triticum aestivum: dimer (2 * 55000, SDS-PAGE) [Quivy 1988]
Molecular weight in Triticum aestivum: 55000 Da (2 * 55000, SDS-PAGE) [Quivy 1988]; 110000 Da (gel filtration) [Quivy 1988]
pH optimum in Triticum aestivum: 8 [Quivy 1988]
pH range in Triticum aestivum: 7.2-8.5 (less than 50% of maximal activity above and below) [Quivy 1988]
Stability in Triticum aestivum: dilution has denaturing effect [Quivy 1988]
Substrates and products in Leishmania major: two distinct conformational states of the active site in the three Leishmania major TyrRS structures [Larson 2011]
Inhibitors (-) in Leishmania major: fisetin (binding structure, overview) [Larson 2011]; tyrosinol (binding structure, overview) [Larson 2011]
Function in Leishmania major: evolution (phylogenetic relationship of TyrRS sequences, schematic overview) [Larson 2011]; evolution (analysis of evolutionary conservation of KMSKS motif in tyrosyl-tRNA synthetases, YRSs, two YRSs of Pyrococcus horikoshii and Leishmania major have an overall root mean squared deviation calculated as 3.2 A, although the primary sequences for ATP recognition motifs in Pyrococcus horikoshii and Leishmania major YRSs are identical (KMSKS). The KMSKS loop in YRSs is evolutionarily conserved and mediates inter-molecular interactions between YRS and ATP, Conformational landscape of KMSKS loops in YRSs, overview) [Datt 2014]; tyrosyl-tRNA synthetase structure comparisons, the KMSKS loop uĆs very variable in conformation, intrinsic conformational heterogeneity in KMSKS loop that is independent of occupancy of active site. Differential centroid distance analyses between KMSKS motif and Rossmann fold domain reveal an intriguing bimodal distribution. The KMSKS loop is positioned at the intersection of Rossmann fold and the C-terminal region and plays a role in ATP binding and catalysis. KMSKS loop orientation and conformation can be independent of ATP binding, conformational flexibility of KMSKS loop, overview [Datt 2014]
Subunits in Leishmania major: the single tyrosyl-tRNA synthetase gene in trypanosomatid genomes codes for a protein that is twice the length of TyrRS from virtually all other organisms. Each half of the double-length TyrRS contains a catalytic domain and an anticodon-binding domain. Leishmania major TyrRS shows, that the two halves of a single molecule form a pseudo-dimer resembling the canonical TyrRS dimer. The C-terminal copy of the catalytic domain has lost the catalytically important HIGH and KMSKS motifs characteristic of class I aminoacyl-tRNA synthetases. Thus, the TyrRS pseudo-dimer is inherently asymmetric and contains only one functional active site, contributed by the N-terminal half, and only one functional anticodon recognition site, contributed by the C-terminal half [Larson 2011]
Cloning in Leishmania major: gene structure and motifs in double-length TyrRS homologues, phylogenetic comparison [Larson 2011]
Substrates and products in Bos taurus: conformational flexibility of cytokine-like C-module of the enzyme [Kordysh 2006]
Source tissue in Bos taurus: endothelial cell line (bovine aortic endothelial cells) [Greenberg 2008]
Variants in Bos taurus: E91N (mutation of the ELR motif: mutant protein does not induce phosphorylation of VEGFR2, suggesting that the ELR motif in mini-TyrRS has an important role in transactivation of VEGFR2) [Greenberg 2008]; L92Y (mutation of the ELR motif: mutant protein does not induce phosphorylation of VEGFR2, suggesting that the ELR motif in mini-TyrRS has an important role in transactivation of VEGFR2) [Greenberg 2008]; R93Q (mutation of the ELR motif: mutant protein does not induce phosphorylation of VEGFR2, suggesting that the ELR motif in mini-TyrRS has an important role in transactivation of VEGFR2) [Greenberg 2008]
Subunits in Bos taurus: computational structure analysis using fluorescence quenching experiment data, analysis of Trp144 microenvironment, temperature-induced conformational change of the module Trp144 microenvironment and red-edge excitation of the C-module tryptophan fluorescence, overview [Kordysh 2006]
Molecular weight in Bos taurus: 43000 Da (Western blot) [Greenberg 2008]
Cloning in Bos taurus: expression in Escherichia coli strain BL21(DE3) [Kordysh 2006]
Purification in Bos taurus: recombinant TyrRSfrom Escherichia coli strain BL21(DE3) by nickel affinity chromatography [Kordysh 2006]
Application in Bos taurus: medicine (it is shown that mini-TyrRS is exported from endothelial cells when they are treated with tumor necrosis factor-alpha. Mini-TyrRS binds to vascular endothelial cells and activates an array of angiogenic signal transduction pathways. Mini-TyrRS-induces angiogenesis requires the activation of VEGF receptor-2. Mini-TyrRS stimulates VEGFR2 phosphorylation in a VEGF-independent manner, suggesting VEGFR2 transactivation) [Greenberg 2008]
Natural substrates and products in Mycobacterium tuberculosis: ATP + L-tyrosine + tRNATyr -> AMP + diphosphate + L-tyrosyl-tRNATyr [Mykuliak 2014]; enzyme MtTyrRS is incapable of cross-recognition and aminoacylation of human cytoplasmic tRNATyr [Mykuliak 2014]
Cofactors in Mycobacterium tuberculosis: ATP [Mykuliak 2014]
Metals and ions in Mycobacterium tuberculosis: Mg2+ (required) [Mykuliak 2014]
Function in Mycobacterium tuberculosis: evolution (the enzyme belongs to class I of aminoacyl-tRNA synthetases) [Mykuliak 2014]; enzyme MtTyrRS contains the HIGH-like and KFGKS catalytic motifs that catalyze amino acid activation with ATP.The conformational mobility of MtTyrRS catalytic KFGKS loop is analyzed by 100-ns all-atoms molecular dynamics simulations of the free enzyme and its complexes with different substrates: tyrosine, ATP, and the tyrosyl-adenylate intermediate. In the closed state of the active site, the KFGKS loop, readily adopts different stable conformations depending on the type of bound substrate. The closed state of the loop is stabilized by dynamic formation of two antiparallel beta-sheets at flanking ends which hold the KFGKS fragment inside the active center. Molecular dynamics simulations, conformation of the MtTyrRS catalytic loop in substrate?bound states, detailed overview [Mykuliak 2014]; physiological function (the flexibility and rapid dynamics of the wild-type aminoacyl-tRNA synthetase catalytic loop structure are crucial for formation of protein-substrate interactions and subsequently for overall enzyme functional activity, dynamic properties of the enzyme, overview) [Mykuliak 2014]
Variants in Mycobacterium tuberculosis: prevention of beta-sheet formation by introducing point mutations in the loop sequence results in a rapid transition (below 20 ns) of the loop from its functional closed M-like structure to an inactive open O-like structure, i.e. rapid diffusion of the catalytic loop outside the active site [Mykuliak 2014]
Subunits in Mycobacterium tuberculosis: homodimer (the MtTyrRS monomer contains three domains: the catalytic domain (1-248), the anticodon-binding domain (249-341), and the C-terminal domain (342-424), three-dimensional structure of the MtTyrRS dimer, overview) [Mykuliak 2014]
Application in Mycobacterium tuberculosis: drug development (the enzyme is a promising target for development of novel selective inhibitors as putative antituberculosis drugs) [Mykuliak 2014]
Substrates and products in Glycine max: ATP + tyrosine + tRNATyr -> AMP + Tyr-tRNATyr + diphosphate [Locy 1978]
KM in Glycine max: 0.000022 mM for tRNATyr (chloroplasts) [Locy 1978]; 0.0000898 mM for tRNATyr (cytoplasm) [Locy 1978]; 0.0049 mM for L-tyrosine (chloroplasts) [Locy 1978]; 0.0068 mM for L-tyrosine (cytoplasm) [Locy 1978]; 0.049 mM for ATP (cytoplasm) [Locy 1978]; 0.21 mM for ATP (chloroplasts) [Locy 1978]
Localisation in Glycine max: chloroplast [Locy 1978]; cytoplasm [Locy 1978]
Source tissue in Glycine max: cotyledon [Locy 1978]
Substrates and products in Coccidioides posadasii / Histoplasma capsulatum: ATP + L-tyrosine + tRNATyr -> AMP + diphosphate + L-tyrosyl-tRNATyr [Paukstelis 2008b]
Metals and ions in Coccidioides posadasii / Histoplasma capsulatum: Mg2+ [Paukstelis 2008b]
Specific activity in Coccidioides posadasii / Histoplasma capsulatum: enzymatic activity is shown [Paukstelis 2008b]
Localisation in Coccidioides posadasii / Histoplasma capsulatum: mitochondrion [Paukstelis 2008b]
pH optimum in Coccidioides posadasii / Histoplasma capsulatum: 7.5 (assay at) [Paukstelis 2008b]
Temperature optimum in Coccidioides posadasii / Histoplasma capsulatum: 30 °C (assay at) [Paukstelis 2008b]
Cloning in Coccidioides posadasii / Histoplasma capsulatum: expressed in Escherichia coli as a His-tagged fusion protein [Paukstelis 2008b]
Purification in Coccidioides posadasii / Histoplasma capsulatum: using Ni-NTA chromatography [Paukstelis 2008b]
Reaction and mechanism in Thermus thermophilus: ATP + L-tyrosine + tRNATyr = AMP + diphosphate + L-tyrosyl-tRNATyr (mechanism, class I enzyme has a class II mode of cognate tRNA recognition) [Yaremchuk 2002]
Natural substrates and products in Thermus thermophilus: ATP + tyrosine + tRNATyr -> AMP + Tyr-tRNATyr + diphosphate [Yaremchuk 2002]
Substrates and products in Thermus thermophilus: ATP + tyrosine + tRNATyr -> AMP + Tyr-tRNATyr + diphosphate (tRNATyr structure requirements, the C-terminal domain has a crucial role in the recognition of tRNATyr, first by recognizing the tRNA's unique shape and secondly by participating in specific interactions with one of the anticodon bases) [Yaremchuk 2002]
Cofactors in Thermus thermophilus: ATP [Yaremchuk 2002]
Metals and ions in Thermus thermophilus: Mg2+ (required) [Yaremchuk 2002]
Subunits in Thermus thermophilus: in the complex of enzyme and substrates, e.g. tRNATyr, the C-terminal domain of the enzyme is stabilized by binding in the elbow between the long variable arm and the anti-codon stem, and the linker peptide connecting it to the last helix of the alpha-helical domain becomes ordered [Yaremchuk 2002]
Crystal structure in Thermus thermophilus: pure enzyme, 12 mg/ml, or in complex with tyrosinol, hanging drop vapour diffusion technique, equal volumes of protein and a reservoir solution that contains 1.2 M ammonium sulfate, 10 mM MgCl2, 0.5 mM dithiothreitol, 50 mM MES, pH 5.8, X-ray diffraction structure determination and analysis, enzyme in complex with tyrosinol, ATP and tRNATyr, at 293K, equilibration of 0.004 ml protein-RNA solution against 1 ml reservoir solution, protein-RNA solution: 4-5 mg/ml of enzyme in a molar ratio of 1:1 or 1:2 with RNA, 5 mM tyrosinol, 10 mg MgCl2, 10 mM ATP, 50 mM HEPES, pH 7.0, 0.8 M ammonium sulfate, reservoir solution: 1.5-1.6 M ammonium sulfate, 0.1 M HEPES, pH 7.0, 2-4 weeks, X-ray diffraction structure determination at 2.0-2.1 A resolution and analysis [Yaremchuk 2002]
Function in Bombyx mori: evolution (TyrRS belongs to the class I aminoacyl-tRNA synthetases (aaRSs), Evolutionary analysis of SerRS and TyrRS, overview) [Hu 2017]; physiological function (aminoacyl-tRNA synthetases (aaRSs) for glycine, alanine, serine and tyrosine play important roles in fibroin synthesis) [Hu 2017]
Expression in Bombyx mori: down-regulated (treatment of silkworms with phoxim, an inhibitor of silk protein synthesis, but not TiO2 NP, an enhancer of silk protein synthesis, significantly reduce the transcription levels of aminoacyl-tRNA synthetases and content of free amino acids in posterior silk gland, therefore affecting silk protein synthesis, which may be the mechanism of phoxim-silking disorders. Low concentration of TiO2 NPs shows no effect on the transcription of aminoacyl-tRNA synthetases and content of free amino acids, suggesting that TiO2 NPs promotes silk protein synthesis possibly by increasing the activity of fibroin synthase in silkworm) [Hu 2017]
Source tissue in Bombyx mori: tissue expression analysis of enzyme TyrRS, the transcription level of TyrRS is significantly higher in silk gland than in other tissues [Hu 2017]; silk gland (transcription levels are much higher in middle and posterior silk gland than in anterior silk gland) [Hu 2017]
Cloning in Bombyx mori: DNA and amino acid sequence determination and analysis, RT-PCR expression analysis, phylogenetic analysis and tree [Hu 2017]
Substrates and products in Pisum sativum: ATP + tyrosine + tRNATyr -> AMP + Tyr-tRNATyr + diphosphate [Cowles 1972]
Localisation in Pisum sativum: soluble [Cowles 1972]
Source tissue in Pisum sativum: root [Cowles 1972]
Molecular weight in Pisum sativum: 50000 Da (synthetase T1, gel filtration) [Cowles 1972]; 70000 Da (synthetase T2, gel filtration) [Cowles 1972]
Purification in Pisum sativum: synthetase T1 and T2 [Cowles 1972]
Function in Pyrococcus horikoshii: evolution (analysis of evolutionary conservation of KMSKS motif in tyrosyl-tRNA synthetases, YRSs, two YRSs of Pyrococcus horikoshii and Leishmania major have an overall root mean squared deviation calculated as 3.2 A, although the primary sequences for ATP recognition motifs in Pyrococcus horikoshii and Leishmania major YRSs are identical (KMSKS). The KMSKS loop in YRSs is evolutionarily conserved and mediates inter-molecular interactions between YRS and ATP, Conformational landscape of KMSKS loops in YRSs, overview) [Datt 2014]; tyrosyl-tRNA synthetase structure comparisons, the KMSKS loop is very variable in conformation, intrinsic conformational heterogeneity in KMSKS loop that is independent of occupancy of active site. Differential centroid distance analyses between KMSKS motif and Rossmann fold domain reveal an intriguing bimodal distribution. The KMSKS loop is positioned at the intersection of Rossmann fold and the C-terminal region and plays a role in ATP binding and catalysis. KMSKS loop orientation and conformation can be independent of ATP binding, conformational flexibility of KMSKS loop, overview [Datt 2014]
Crystal structure in Pyrococcus horikoshii: hanging-drop, vapor-diffusion method. Crystals belong to the space group P2(1)2(1)2(1), with unit cell parameters a = 74.35 A, b = 88.26 A, c = 162.92 A [Kuratani 2006]
Source tissue in Mus musculus: endothelial cell [Cheng 2008]; muscle (mini-TyrRS is reduced in extracts of ischemic calf muscle and in thoracic aorta explants exposed to hypoxia or VEGF) [Cheng 2008]
Variants in Mus musculus: mutation of the ELR-motif to EYR abolishes the effect on ischemic angiogenesis, leukocyte recruitment, and vascular permeability [Cheng 2008]
Application in Mus musculus: medicine (high-dose mini-TyrRS (600 microgram/kg/day) augments while low-dose mini-TyrRS (3 microgram/kg/day), inhibits angiogenesis in the ischemic mouse ear. Enhanced angiogenesis is associated with increased CD45- and CD4-positive leukocyte accumulation. Mini-TyrRS also has biphasic actions on both basal and mustard oil-evoked and VEGF-evoked leakage of Evan's blue dye-albumin in nonischemic ear and in endothelial cell monolayers, that is, low-dose inhibited and high-dose augmented leakage. Mini-TyrRS has dose-dependent biphasic effects on ischemic angiogenesis and vascular permeability in vivo, that is, antiangiogenic and antipermeability activities at low concentration and proangiogenic, propermeability activities at high concentrations) [Cheng 2008]
Inhibitors (-) in Pseudomonas aeruginosa: acacetin (strong inhibition) [Skupinska 2017]; chrysin (strong inhibition) [Skupinska 2017]; natural compounds as inhibitors of tyrosyl-tRNA synthetase, effects of various polyphenols, alkaloids, and terpenes-secondary metabolites produced by higher plants, overview. Most of them act as competitive inhibitors. Structure-activity relationship shows that the most potent flavonoid inhibitors contain hydroxyl group at position 5 and 7 of A ring and a -OCH3 group at position 4' of B ring [Skupinska 2017]
Application in Pseudomonas aeruginosa: drug development (TyrRS enzymes are candidates for therapeutic targets in the prevention and therapy of microbial infections) [Skupinska 2017]
Inhibitors (-) in Cavia porcellus: PCMB [Allen 1960]
Source tissue in Cavia porcellus: liver [Allen 1960]
pH optimum in Cavia porcellus: 7.5-9 [Allen 1960]
Stability in Cavia porcellus: stable to immediate freezing and thawing, but not for longer periods, no stabilization by potassium borohydrite, MgCl2, ATP, Vitamin B12 [Allen 1960]
Storage in Cavia porcellus: -15°C, rapid loss of activity, 0.05 M GSH plus 0.005 M EDTA stabilizes [Allen 1960]
pI in Mimivirus: 5.8 (isoelectric focusing) [Abergel 2005]
Crystal structure in Mimivirus: hanging-drop vapour diffusion method. The crystals belong to the monoclinic space group P2(1) with unit-cell parameters a = 49.2 A, b = 156.5 A, c = 55.2 A, beta = 94.2 [Abergel 2005]

Enzyme: EC 6.1.1.1: tyrosine-tRNA ligase.
Protein in Aspergillus nidulans: studied in [Paukstelis 2008b, Paukstelis 2011]
Names used in Aspergillus nidulans: mitochondrial tyrosyl-tRNA synthetase [Paukstelis 2008b]; mtTyrRS (bifunctional mitochondrial tyrosyl-tRNA synthetase (CYT-18 protein) both aminoacylates mitochondrial tRNATyr and acts as a structure-stabilizing splicing cofactor for group I introns) [Paukstelis 2008b]; Tyrosyl-tRNA synthetase [Paukstelis 2011]; TyrRS [Paukstelis 2011]; YTS [Paukstelis 2011]
Protein in Acanthamoeba polyphaga Mimivirus: YARS (Q5UPJ7) [Abergel 2007]; studied in [Choudhury 2013]
Names used in Acanthamoeba polyphaga Mimivirus: Tyrosyl-tRNA synthetase [Abergel 2007, Choudhury 2013]; TyrRS [Abergel 2007, Choudhury 2013]
Protein in Neurospora crassa: studied in [Paukstelis 2005]; cyt-18 (P12063) [Paukstelis 2008a, Chadee 2010]
Names used in Neurospora crassa: CYT-18 protein [Paukstelis 2005]; CYT-18 (bifunctional, aminoacylates mitochondrial tRNATyr and promotes the splicing of mitochondrial group I introns) [Paukstelis 2008a]; Tyrosyl-tRNA synthetase [Paukstelis 2008a, Chadee 2010]; TyrRS [Paukstelis 2008a]; CYT-18 [Chadee 2010]
Protein in Triticum aestivum: wheat [Quivy 1988]
Protein in Leishmania major: studied in [Larson 2011]; Q4QFJ7 [Datt 2014]
Names used in Leishmania major: Tyrosyl-tRNA synthetase [Larson 2011, Datt 2014]; TyrRS [Larson 2011]; LMJF_14_1370 (gene name, UniProt) [Datt 2014]; YRS [Datt 2014]
Protein in Bos taurus: studied in [Kordysh 2006, Greenberg 2008]
Names used in Bos taurus: Tyrosyl-tRNA synthetase [Kordysh 2006, Greenberg 2008]; TyrRS [Kordysh 2006]
Protein in Mycobacterium tuberculosis: tyrS (P9WFT1) [Mykuliak 2014]
Names used in Mycobacterium tuberculosis: mtTyrRS [Mykuliak 2014]; Tyrosyl-tRNA synthetase [Mykuliak 2014]
Protein in Glycine max: studied in [Locy 1978]
Protein in Coccidioides posadasii / Histoplasma capsulatum: studied in [Paukstelis 2008b]
Names used in Coccidioides posadasii / Histoplasma capsulatum: mitochondrial tyrosyl-tRNA synthetase [Paukstelis 2008b]; mtTyrRS (bifunctional mitochondrial tyrosyl-tRNA synthetase (CYT-18 protein) both aminoacylates mitochondrial tRNATyr and acts as a structure-stabilizing splicing cofactor for group I introns) [Paukstelis 2008b]
Protein in Thermus thermophilus: purified recombinant enzyme [Yaremchuk 2002]
Names used in Thermus thermophilus: Tyrosyl-tRNA synthetase [Yaremchuk 2002]; TyrRS [Yaremchuk 2002]
Protein in Bombyx mori: A0A1Q1NKL1 (var. Jingsong x Haoyue) [Hu 2017]
Names used in Bombyx mori: Tyrosyl-tRNA synthetase [Hu 2017]; TyrRS [Hu 2017]
Protein in Pisum sativum: studied in [Cowles 1972]
Protein in Pyrococcus horikoshii: tyrS (O58739) [Kuratani 2006, Datt 2014]
Names used in Pyrococcus horikoshii: TyrRS [Kuratani 2006]; Tyrosyl-tRNA synthetase [Datt 2014]; YRS [Datt 2014]
Protein in Mus musculus: studied in [Cheng 2008]
Names used in Mus musculus: mini-tyrosyl-tRNA synthetase (N-terminal domain of tyrosyl-tRNA synthetase) [Cheng 2008]; mini-TyrRS [Cheng 2008]
Protein in Pseudomonas aeruginosa: tyrS1 (Q9HWP3) [Skupinska 2017]
Names used in Pseudomonas aeruginosa: Tyrosyl-tRNA synthetase [Skupinska 2017]; TyrRS [Skupinska 2017]
Protein in Cavia porcellus: studied in [Allen 1960]
Protein in Mimivirus: studied in [Abergel 2005]
Names used in Mimivirus: TyrRS [Abergel 2005]

References:
[Quivy 1988] Quivy, J.P.; Chroboczek, J. Tyrosyl-tRNA synthetase from wheat germ (1988), J. Biol. Chem., 263, 15277-15281.
[Allen 1960] Allen, H.E.; Glassman, E.; Schweet, R.S. Incorporation of amino acids into ribonucleic acid (1960), J. Biol. Chem., 235, 1061-1067.
[Cowles 1972] Cowles, J.R.; Key, J.L. Demonstration of two tyrosyl-tRNA synthetases of pea roots (1972), Biochim. Biophys. Acta, 281, 33-44.
[Locy 1978] Locy, R.D.; Cherry, J.H. Purification and characterization of two tyrosyl-tRNA synthetase activities from soybean cotyledons (1978), Phytochemistry, 17, 19-27.
[Yaremchuk 2002] Yaremchuk, A.; Kriklivyi, I.; Tukalo, M.; Cusack, S. Class I tyrosyl-tRNA synthetase has a class II mode of cognate tRNA recognition (2002), EMBO J., 21, 3829-3840.
[Abergel 2005] Abergel, C.; Chenivesse, S.; Byrne, D.; Suhre, K.; Arondel, V.; Claverie, J.M. Mimivirus TyrRS: preliminary structural and functional characterization of the first amino-acyl tRNA synthetase found in a virus (2005), Acta Crystallogr. Sect. F, F61, 212-215.
[Kuratani 2006] Kuratani, M.; Sakai, H.; Takahashi, M.; Yanagisawa, T.; Kobayashi, T.; Murayama, K.; Chen, L.; Liu, Z.J.; Wang, B.C.; Kuroishi, C.; Kuramitsu, S.; Terada, T.; Bessho, Y.; Shirouzu, M.; Sekine, S.; Yokoyama, S. Crystal structures of tyrosyl-tRNA synthetases from Archaea (2006), J. Mol. Biol., 355, 395-408.
[Paukstelis 2005] Paukstelis, P.J.; Coon, R.; Madabusi, L.; Nowakowski, J.; Monzingo, A.; Robertus, J.; Lambowitz, A.M. A tyrosyl-tRNA synthetase adapted to function in group I intron splicing by acquiring a new RNA binding surface (2005), Mol. Cell, 17, 417-428.
[Kordysh 2006] Kordysh, M.; Kornelyuk, A. Conformational flexibility of cytokine-like C-module of tyrosyl-tRNA synthetase monitored by Trp144 intrinsic fluorescence (2006), J. Fluoresc., 16, 705-711.
[Abergel 2007] Abergel, C.; Rudinger-Thirion, J.; Giege, R.; Claverie, J.M. Virus-encoded aminoacyl-tRNA synthetases: structural and functional characterization of mimivirus TyrRS and MetRS (2007), J. Virol., 81, 12406-12417.
[Cheng 2008] Cheng, G.; Zhang, H.; Yang, X.; Tzima, E.; Ewalt, K.L.; Schimmel, P.; Faber, J.E. Effect of mini-tyrosyl-tRNA synthetase on ischemic angiogenesis, leukocyte recruitment, and vascular permeability (2008), Am. J. Physiol. Regul. Integr. Comp. Physiol., 295, R1138-R1146.
[Greenberg 2008] Greenberg, Y.; King, M.; Kiosses, W.B.; Ewalt, K.; Yang, X.; Schimmel, P.; Reader, J.S.; Tzima, E. The novel fragment of tyrosyl tRNA synthetase, mini-TyrRS, is secreted to induce an angiogenic response in endothelial cells (2008), FASEB J., 22, 1597-1605.
[Paukstelis 2008a] Paukstelis, P.J.; Chen, J.; Chase, E.; Lambowitz, A.M.; Golden, B.L. Structure of a tyrosyl-tRNA synthetase splicing factor bound to a group I intron RNA (2008), Nature, 451, 94-97.
[Paukstelis 2008b] Paukstelis, P.J.; Lambowitz, A.M. Identification and evolution of fungal mitochondrial tyrosyl-tRNA synthetases with group I intron splicing activity (2008), Proc. Natl. Acad. Sci. USA, 105, 6010-6015.
[Chadee 2010] Chadee, A.B.; Bhaskaran, H.; Russell, R. Protein roles in group I intron RNA folding: the tyrosyl-tRNA synthetase CYT-18 stabilizes the native state relative to a long-lived misfolded structure without compromising folding kinetics (2010), J. Mol. Biol., 395, 656-670.
[Paukstelis 2011] Paukstelis, P.J.; Chari, N.; Lambowitz, A.M.; Hoffman, D. NMR structure of the C-terminal domain of a tyrosyl-tRNA synthetase that functions in group I intron splicing (2011), Biochemistry, 50, 3816-3826.
[Larson 2011] Larson, E.T.; Kim, J.E.; Castaneda, L.J.; Napuli, A.J.; Zhang, Z.; Fan, E.; Zucker, F.H.; Verlinde, C.L.; Buckner, F.S.; Van Voorhis, W.C.; Hol, W.G.; Merritt, E.A. The double-length tyrosyl-tRNA synthetase from the eukaryote Leishmania major forms an intrinsically asymmetric pseudo-dimer (2011), J. Mol. Biol., 409, 159-176.
[Choudhury 2013] Choudhury, A.; Banerjee, R. The N-terminal fragment of Acanthamoeba polyphaga mimivirus tyrosyl-tRNA synthetase (TyrRS(apm)) is a monomer in solution (2013), FEBS Lett., 587, 590-599.
[Mykuliak 2014] Mykuliak, V.V.; Dragan, A.I.; Kornelyuk, A.I. Structural states of the flexible catalytic loop of M. tuberculosis tyrosyl-tRNA synthetase in different enzyme-substrate complexes (2014), Eur. Biophys. J., 43, 613-622 .
[Datt 2014] Datt, M.; Sharma, A. Conformational landscapes for KMSKS loop in tyrosyl-tRNA synthetases (2014), J. Struct. Funct. Genomics, 15, 45-61 .
[Skupinska 2017] Skupinska, M.; Stepniak, P.; Letowska, I.; Rychlewski, L.; Barciszewska, M.; Barciszewski, J.; Giel-Pietraszuk, M. Natural compounds as inhibitors of tyrosyl-tRNA synthetase (2017), Microb. Drug Resist., 23, 308-320 .
[Hu 2017] Hu, J.; Tian, J.; Li, F.; Xue, B.; Hu, J.; Cheng, X.; Li, J.; Shen, W.; Li, B. Clone and functional analysis of seryl-tRNA synthetase and tyrosyl-tRNA synthetase from silkworm, Bombyx mori (2017), Sci. Rep., 7, 41563 .